Signaling cascades that facilitate the increased expression of N-Methyl-D-Aspartate (NMDA) receptors in response to stress stimuli and inflammatory cytokines
Interplay of epilepsy and long-term potentiation: implications for memory. Luis A. Marin-Castañeda, et al. Front Neurosci. 2024;18(NA). PMC11760605, F1

Signaling cascades that facilitate the increased expression of N-Methyl-D-Aspartate (NMDA) receptors in response to stress stimuli and inflammatory cytokines. These pathways involve the convergence of the c-Jun N-terminal Kinase (JNK) 1-3 and Mitogen-Activated Protein Kinase Kinase Kinase (MAP3K) pathways, leading to the phosphorylation and nuclear translocation of p38 MAPKs (α, β, γ, δ) and the activation of transcription factors. The subsequent upregulation of NMDA receptors enhances synaptic responsiveness to glutamate, resulting in elevated intracellular Ca2 + levels. This calcium influx activates Calcium/Calmodulin-Dependent Protein Kinase II (CaMKII), initiating a signaling cascade that culminates in the increased expression of α-Amino-3-Hydroxy-5-Methyl-4-Isoxazolepropionic Acid (AMPA) receptors, thereby promoting LTP

Possible Homo sapiens genes, matched automatically to the figure's text: GRIN1, GRIN2A, GRIN2B, GRIN2C, GRIN2D, GRIN3A, GRIN3B, MAP3K4, DAPK3, MAP3K12, DLK1, MAP3K1, MAP3K2, MAP3K3, MAP3K5, MAP3K6, MAP3K7, MAP3K8, MAP3K9, MAP3K10, MAP3K11, MAP3K13, MAP3K14, MAP3K15, MAP3K19, MAP3K20, MAP3K21, ARAF, BRAF, RAF1, TAOK1, TAOK2, TAOK3, NR2C2, MAP2K3, MAP2K6, MAP2K4, MAP2K7, MAPK14, MAPK8, MAPK9, MAPK10, RPS6KA5, LYPLA2P1, SOAT1, STAT1, STAT2, STAT3, STAT4, STAT6, STAT5A, STAT5B, FAS, FASN, ITGB1, EBP, GLB1, SH3D19, CAMK2G
